Organism: Lactococcus lactis subsp. cremoris (strain SK11)

Sub-pathway: L-histidine from 5-phospho-alpha-D-ribose 1-diphosphate
Step 1 of 9: ATP phosphoribosyltransferase regulatory subunit, gene hisZ (LACR_1335), UniProt Q02YW4
  Location: Cytoplasm
  Function: Required for the first step of histidine biosynthesis. May allow the feedback regulation of ATP phosphoribosyltransferase activity by histidine.
  Evidence for the pathway: by sequence model
Step 4 of 9: 1-(5-phosphoribosyl)-5-[(5-phosphoribosylamino)methylideneamino] imidazole-4-carboxamide isomerase, gene hisA (LACR_1328), UniProt Q02YX0, EC 5.3.1.16
  1-(5-phospho-beta-D-ribosyl)-5-[(5-phospho-beta-D-ribosylamino)methylideneamino]imidazole-4-carboxamide = 5-[(5-phospho-1-deoxy-D-ribulos-1-ylimino)methylamino]-1-(5-phospho-beta-D-ribosyl)imidazole-4-carboxamide [RHEA:15469]
  Location: Cytoplasm
  Evidence for the pathway: by sequence model
Step 5 of 9: Imidazole glycerol phosphate synthase subunit HisF, gene hisF (LACR_1327), UniProt Q02YX1, EC 4.3.2.10
  5-[(5-phospho-1-deoxy-D-ribulos-1-ylimino)methylamino]-1-(5-phospho-beta-D-ribosyl)imidazole-4-carboxamide + L-glutamine = D-erythro-1-(imidazol-4-yl)glycerol 3-phosphate + 5-amino-1-(5-phospho-beta-D-ribosyl)imidazole-4-carboxamide + L-glutamate + H(+) [RHEA:24793]
  Location: Cytoplasm
  Function: IGPS catalyzes the conversion of PRFAR and glutamine to IGP, AICAR and glutamate. The HisF subunit catalyzes the cyclization activity that produces IGP and AICAR from PRFAR using the ammonia provided by the HisH subunit.
  Evidence for the pathway: by sequence model
Step 6 of 9: Imidazoleglycerol-phosphate dehydratase, gene hisB (LACR_1331), UniProt Q02YW7, EC 4.2.1.19
  D-erythro-1-(imidazol-4-yl)glycerol 3-phosphate = 3-(imidazol-4-yl)-2-oxopropyl phosphate + H2O [RHEA:11040]
  Location: Cytoplasm
  Evidence for the pathway: by sequence model
Step 7 of 9: Histidinol-phosphate aminotransferase, gene hisC (LACR_1336), UniProt Q02YW3, EC 2.6.1.9
  L-histidinol phosphate + 2-oxoglutarate = 3-(imidazol-4-yl)-2-oxopropyl phosphate + L-glutamate [RHEA:23744]
  Cofactors: pyridoxal 5'-phosphate
  Evidence for the pathway: by sequence model

Pathway: L-histidine biosynthesis (amino-acid biosynthesis) in Lactococcus lactis subsp. cremoris (strain SK11).
